A compound

## Properties
- Formula: C7H9N5O3
- Exact mass: 211.0705
- Mol weight: 211.18

## Reactions
- 7,8-Dihydroneopterin 3'-triphosphate + H2O <=> this compound + Acetaldehyde + Triphosphate (R09959, EC 4.1.2.50)
- this compound <=> 7-Carboxy-7-carbaguanine + Ammonia (R10002, EC 4.3.99.3)

## Pathways
- Folate biosynthesis (map00790)
- Metabolic pathways (map01100)

## Modules
- PreQ1 biosynthesis, GTP => 7-Aminomethyl-7-deazaguanine (M00988)

The compound described above: 6-Carboxy-5,6,7,8-tetrahydropterin
KEGG compound C20239
Also called: 6-Carboxytetrahydropterin

## Cross-references
- PubChem: 163311982
